Reaction: Iron(III) chelated carboxymycobactin T (R=8 carbon, final carbon is carboxyl group) (MNXM11903) [side 1] = Fe(3+) (MNXM1370984) [side 2] + Carboxymycobactin T (R=8 carbon, final carbon is carboxyl group) (MNXM8372) [side 1]
Not balanced or not checked. Transport between compartments.
Compounds:
- Iron(III) chelated carboxymycobactin T (R=8 carbon, final carbon is carboxyl group) (MNXM11903; biggM:fcmcbtt)
- Fe(3+) (MNXM1370984; chebi:29034), Fe, charge 3, SMILES [Fe+3]
- Carboxymycobactin T (R=8 carbon, final carbon is carboxyl group) (MNXM8372; biggM:cmcbtt)

The same reaction in each source database:
- BiGG: Iron(III) chelated carboxymycobactin T (R=8 carbon, final carbon is carboxyl group) [cytosol] = Iron (Fe3+) [extracellular] + Carboxymycobactin T (R=8 carbon, final carbon is carboxyl group) [cytosol]
- ModelSEED: Fe+3 [inside] + carboxymycobactin T (R=8 carbon, final carbon is carboxyl group) [outside] = iron(III) chelated carboxymycobactin T (R=8 carbon, final carbon is carboxyl group) [outside]

Names: carboxymycobactin-Fe3-loading; CMCBTFL; carboxymycobactin Fe3 loading

Source identifiers: BiGG CMCBTFL, ModelSEED rxn10797
MetaNetX MNXR96798
